A KEGG ortholog group

Pathways
- Rap1 signaling pathway (map04015)
- Chemokine signaling pathway (map04062)
- Efferocytosis (map04148)
- Focal adhesion (map04510)
- IgSF CAM signaling (map04517)
- Leukocyte transendothelial migration (map04670)
- Regulation of actin cytoskeleton (map04810)
- Growth hormone synthesis, secretion and action (map04935)
- Bacterial invasion of epithelial cells (map05100)
- Shigellosis (map05131)
- Yersinia infection (map05135)
- Human cytomegalovirus infection (map05163)

This ortholog is breast cancer anti-estrogen resistance 1.
KEGG ortholog K05726
Symbol: BCAR1, CAS

Genes in model organisms
- Homo sapiens (human): BCAR1
- Mus musculus (house mouse): Bcar1
- Rattus norvegicus (rat): Bcar1
- Danio rerio (zebrafish): bcar1

References
- Modzelewska K et al. Ack1 mediates Cdc42-dependent cell migration and signaling to p130Cas. J Biol Chem 281:37527-35 (2006) doi:10.1074/jbc.M604342200
- Brinkman A et al. BCAR1, a human homologue of the adapter protein p130Cas, and antiestrogen resistance in breast cancer cells. J Natl Cancer Inst 92:112-20 (2000) doi:10.1093/jnci/92.2.112
